Regulator: PGR
Type: protein
Organism: Homo sapiens
Identifier: P06401
Protein name: Progesterone receptor

Targets:
1. PGR up-regulates ESR1 by binding. PMID 12612073
2. PGR increases the expression of KLK4 by transcriptional regulation (indirect). PMID 19147544